MNXR177899: Sterol 14Alpha-Demethylase

Reaction: formate (MNXM39) + NADP(+) (MNXM5) + 4,4-dimethyl-8,14-cholestadien-3beta-ol (MNXM731211) + H2O (WATER) = O2 (MNXM735438) + NADPH (MNXM738702) + 32-oxo-24,25-dihydrolanosterol (MNXM739722)
Mass and charge balanced.
Compounds:
- formate (MNXM39; chebi:15740), CHO2, charge -1, SMILES [H]C(=O)[O-]
- NADP(+) (MNXM5; chebi:58349), C21H25N7O17P3, charge -3, SMILES NC(=O)C1=CC=C[N+]([C@@H]2O[C@H](COP(=O)([O-])OP(=O)([O-])OC[C@H]3O[C@@H](N4C=NC5=C4N=CN=C5N)[C@H](OP(=O)([O-])[O-])[C@@H]3O)[C@@H](O)[C@H]2O)=C1
- 4,4-dimethyl-8,14-cholestadien-3beta-ol (MNXM731211; chebi:78904), C29H48O, charge 0, SMILES CC(C)CCC[C@@H](C)[C@H]1CC=C2C3=C(CC[C@@]21C)[C@@]1(C)CC[C@H](O)C(C)(C)[C@@H]1CC3
- H2O (WATER; mnx:WATER), H2O, charge 0, SMILES [H]O[H]
- O2 (MNXM735438; chebi:15379), O2, charge 0, SMILES O=O
- NADPH (MNXM738702; chebi:57783), C21H26N7O17P3, charge -4, SMILES NC(=O)C1=CN([C@@H]2O[C@H](COP(=O)([O-])OP(=O)([O-])OC[C@H]3O[C@@H](N4C=NC5=C4N=CN=C5N)[C@H](OP(=O)([O-])[O-])[C@@H]3O)[C@@H](O)[C@H]2O)C=CC1
- 32-oxo-24,25-dihydrolanosterol (MNXM739722; chebi:87060), C30H50O2, charge 0, SMILES CC(C)CCC[C@@H](C)[C@H]1CC[C@@]2(C=O)C3=C(CC[C@]12C)[C@@]1(C)CC[C@H](O)C(C)(C)[C@@H]1CC3
EC numbers: 1.14.13.70 (Transferred entry: 1.14.14.154)

The same reaction in each source database:
- BiGG HMR_1539 (Sterol 14Alpha-Demethylase): Formate + H2O H2O + Nicotinamide adenine dinucleotide phosphate + 4,4-Dimethyl-5Alpha-Cholesta-8,14-Dien-3Beta-Ol = Nicotinamide adenine dinucleotide phosphate - reduced + O2 O2 + 4,4-Dimethyl-14Alpha-Formyl-5Alpha-Cholest-8-En-3Beta-Ol
- ModelSEED rxn26786 (RXN66-13.c): NADPH + O2 + 4,4-dimethyl-14alpha-formyl-5alpha-cholesta-8-en-3beta-ol = H2O + NADP + Formate + 4,4-dimethyl-5-alpha-cholesta-8,14-dien-3-beta-ol
- ModelSEED rxn26787 (RXN66-13.r): NADPH + O2 + 4,4-dimethyl-14alpha-formyl-5alpha-cholesta-8-en-3beta-ol = H2O + NADP + Formate + 4,4-dimethyl-5-alpha-cholesta-8,14-dien-3-beta-ol
